Vancomycin (part 2 of 2)
Mus musculus, Comparative Toxicogenomics Database, MeSH D014640

- [Neomycin co-treated with Metronidazole co-treated with Ampicillin co-treated with Vancomycin] inhibits the reaction [Methamphetamine results in increased expression of MYD88 protein] (PMID 35390362)
- [Vancomycin co-treated with Neomycin co-treated with Cilastatin, Imipenem Drug Combination] inhibits the reaction [Doxorubicin results in increased expression of NOS2 mRNA] (PMID 32068018)
- [Vancomycin co-treated with Neomycin co-treated with Cilastatin, Imipenem Drug Combination] inhibits the reaction [Nanotubes, Carbon promotes the reaction [Doxorubicin results in increased expression of NOS2 mRNA]] (PMID 32068018)
- [Vancomycin co-treated with Imipenem] results in decreased expression of NPC1L1 mRNA (PMID 24657338)
- [Vancomycin co-treated with Imipenem] results in increased expression of NR0B2 mRNA (PMID 24657338)
- [Vancomycin co-treated with Metronidazole co-treated with Ampicillin co-treated with Neomycin] inhibits the reaction [bisphenol A results in decreased expression of NR0B2 protein] (PMID 37211107)
- [Neomycin co-treated with Ampicillin co-treated with Vancomycin co-treated with Metronidazole] inhibits the reaction [Cadmium results in decreased expression of NR1H4 mRNA] (PMID 35934034)
- [Vancomycin co-treated with Metronidazole co-treated with Ampicillin co-treated with Neomycin] inhibits the reaction [bisphenol A results in decreased expression of NR1H4 protein] (PMID 37211107)
- [Vancomycin co-treated with Imipenem] results in increased expression of NR5A2 mRNA (PMID 24657338)
- [Neomycin co-treated with Metronidazole co-treated with Ampicillin co-treated with Vancomycin] inhibits the reaction [Methamphetamine results in decreased expression of OCLN mRNA] (PMID 35390362)
- [Neomycin co-treated with Metronidazole co-treated with Ampicillin co-treated with Vancomycin] inhibits the reaction [Methamphetamine results in decreased expression of OCLN protein] (PMID 35390362)
- [Gentamicins co-treated with Vancomycin co-treated with Cefoxitin co-treated with Metronidazole] inhibits the reaction [Fluorides results in increased expression of RELA mRNA] (PMID 37269894)
- [Neomycin co-treated with Metronidazole co-treated with Ampicillin co-treated with Vancomycin] inhibits the reaction [Methamphetamine results in increased expression of RELA mRNA] (PMID 35390362)
- [Neomycin co-treated with Metronidazole co-treated with Ampicillin co-treated with Vancomycin] inhibits the reaction [Methamphetamine results in increased expression of RELA protein] (PMID 35390362)
- [Vancomycin co-treated with Metronidazole co-treated with Ampicillin co-treated with Neomycin] inhibits the reaction [bisphenol A results in increased expression of SCD1 protein] (PMID 37211107)
- [Vancomycin co-treated with Imipenem] results in increased expression of SLC10A1 mRNA (PMID 24657338)
- [Vancomycin co-treated with Neomycin co-treated with Ampicillin co-treated with Metronidazole co-treated with Amphotericin B] results in increased expression of SLC22A7 mRNA (PMID 36464106)
- [Vancomycin co-treated with Imipenem] results in increased expression of SLC27A5 mRNA (PMID 24657338)
- [Vancomycin co-treated with Imipenem] results in decreased expression of SLC51A mRNA (PMID 24657338)
- [Vancomycin co-treated with Imipenem] results in increased expression of SLCO1A1 mRNA (PMID 24657338)
- [Vancomycin co-treated with Imipenem] results in decreased expression of SLCO1A4 mRNA (PMID 24657338)
- [Vancomycin co-treated with Imipenem] results in increased expression of SLCO1B2 mRNA (PMID 24657338)
- [Vancomycin co-treated with Imipenem] results in increased expression of SLCO2B1 mRNA (PMID 24657338)
- [Vancomycin co-treated with Neomycin co-treated with Ampicillin co-treated with Metronidazole co-treated with Amphotericin B] results in increased expression of SQLE mRNA (PMID 36464106)
- [Vancomycin co-treated with Neomycin co-treated with Metronidazole] promotes the reaction [Zinc Oxide analog results in increased expression of SQSTM1 protein] (PMID 36535435)
- [Sodium Selenite results in increased abundance of Selenium] inhibits the reaction [[Vancomycin co-treated with Neomycin co-treated with Ampicillin co-treated with Metronidazole co-treated with Amphotericin B] results in increased expression of SREBF1 mRNA] (PMID 36464106)
- [Vancomycin co-treated with Metronidazole co-treated with Ampicillin co-treated with Neomycin] inhibits the reaction [bisphenol A results in increased expression of SREBF1 protein] (PMID 37211107)
- [Vancomycin co-treated with Neomycin co-treated with Ampicillin co-treated with Metronidazole co-treated with Amphotericin B] results in increased expression of SREBF1 mRNA (PMID 36464106)
- [Vancomycin co-treated with Neomycin co-treated with Ampicillin co-treated with Metronidazole co-treated with Amphotericin B] results in increased expression of SREBF2 mRNA (PMID 36464106)
- [Vancomycin co-treated with Neomycin co-treated with Metronidazole] promotes the reaction [Zinc Oxide results in increased expression of SST mRNA] (PMID 36535435)
- [Vancomycin co-treated with Neomycin co-treated with Metronidazole] results in increased expression of SST mRNA (PMID 36535435)
- [Vancomycin co-treated with Neomycin co-treated with Metronidazole] promotes the reaction [Zinc Oxide results in increased expression of SSTR2 mRNA] (PMID 36535435)
- [Gentamicins co-treated with Vancomycin co-treated with Cefoxitin co-treated with Metronidazole] inhibits the reaction [Fluorides results in increased expression of TGFB1 mRNA] (PMID 37269894)
- [Neomycin co-treated with Metronidazole co-treated with Ampicillin co-treated with Vancomycin] inhibits the reaction [Methamphetamine results in decreased expression of TJP1 mRNA] (PMID 35390362)
- [Neomycin co-treated with Metronidazole co-treated with Ampicillin co-treated with Vancomycin] inhibits the reaction [Methamphetamine results in decreased expression of TJP1 protein] (PMID 35390362)
- [Gentamicins co-treated with Vancomycin co-treated with Cefoxitin co-treated with Metronidazole] inhibits the reaction [Fluorides results in increased expression of TLR2 mRNA] (PMID 37269894)
- [Neomycin co-treated with Metronidazole co-treated with Ampicillin co-treated with Vancomycin] inhibits the reaction [Methamphetamine results in increased expression of TLR4 mRNA] (PMID 35390362)
- [Neomycin co-treated with Metronidazole co-treated with Ampicillin co-treated with Vancomycin] inhibits the reaction [Methamphetamine results in increased expression of TLR4 protein] (PMID 35390362)
- TLR4 gene mutant form results in decreased susceptibility to [Neomycin co-treated with Metronidazole co-treated with Ampicillin co-treated with Vancomycin] (PMID 35390362)
- [Ampicillin co-treated with Vancomycin co-treated with Neomycin co-treated with Metronidazole] inhibits the reaction [Dextran Sulfate results in increased expression of TNF protein] (PMID 31442584)
- [Ampicillin co-treated with Vancomycin co-treated with Neomycin co-treated with Metronidazole] results in decreased expression of TNF protein (PMID 31442584)
- Dextran Sulfate inhibits the reaction [[Ampicillin co-treated with Vancomycin co-treated with Neomycin co-treated with Metronidazole] results in decreased expression of TNF protein] (PMID 31442584)
- [Gentamicins co-treated with Vancomycin co-treated with Cefoxitin co-treated with Metronidazole] inhibits the reaction [Fluorides results in increased expression of TNF mRNA] (PMID 37269894)
- [Neomycin co-treated with Metronidazole co-treated with Ampicillin co-treated with Vancomycin] inhibits the reaction [Methamphetamine results in increased expression of and results in increased secretion of TNF protein] (PMID 35390362)
- [Neomycin co-treated with Metronidazole co-treated with Ampicillin co-treated with Vancomycin] inhibits the reaction [Methamphetamine results in increased expression of TNF mRNA] (PMID 35390362)
- [Vancomycin co-treated with Neomycin co-treated with Cilastatin, Imipenem Drug Combination] inhibits the reaction [Doxorubicin results in increased expression of TNF protein] (PMID 32068018)
- [Vancomycin co-treated with Neomycin co-treated with Cilastatin, Imipenem Drug Combination] inhibits the reaction [Nanotubes, Carbon promotes the reaction [Doxorubicin results in increased expression of TNF protein]] (PMID 32068018)
- [Gentamicins co-treated with Vancomycin co-treated with Cefoxitin co-treated with Metronidazole] inhibits the reaction [Fluorides results in increased expression of TRAF6 mRNA] (PMID 37269894)
- [Neomycin co-treated with Metronidazole co-treated with Ampicillin co-treated with Vancomycin] inhibits the reaction [Methamphetamine results in increased expression of TRAF6 mRNA] (PMID 35390362)
- [Neomycin co-treated with Metronidazole co-treated with Ampicillin co-treated with Vancomycin] inhibits the reaction [Methamphetamine results in increased expression of TRAF6 protein] (PMID 35390362)
- [Vancomycin co-treated with Neomycin co-treated with Metronidazole] promotes the reaction [Zinc Oxide analog results in increased expression of TXN1 protein] (PMID 36535435)

Effects on cell and tissue processes:
- [Sodium Selenite results in increased abundance of Selenium] inhibits the reaction [[Vancomycin co-treated with Neomycin co-treated with Ampicillin co-treated with Metronidazole co-treated with Amphotericin B] results in increased alkaline phosphatase activity], in Plasma (PMID 36464106)
- [Vancomycin co-treated with Neomycin co-treated with Ampicillin co-treated with Metronidazole co-treated with Amphotericin B] results in increased alkaline phosphatase activity, in Plasma (PMID 36464106)
- [Cilastatin affects antibiotic metabolic process] which results in decreased abundance of Vancomycin, in Blood (PMID 28549670)
- [Cilastatin affects antibiotic metabolic process] which results in decreased abundance of Vancomycin, in Kidney (PMID 28549670)
- [Neomycin co-treated with Ampicillin co-treated with Vancomycin co-treated with Metronidazole] inhibits the reaction [[Cadmium affects bile acid metabolic process] which results in increased abundance of Bile Acids and Salts], in Serum (PMID 35934034)
- [Neomycin co-treated with Ampicillin co-treated with Vancomycin co-treated with Metronidazole] inhibits the reaction [[Cadmium affects bile acid metabolic process] which results in increased abundance of Bile Acids and Salts], in Liver (PMID 35934034)
- [Sodium Selenite results in increased abundance of Selenium] inhibits the reaction [[Vancomycin co-treated with Neomycin co-treated with Ampicillin co-treated with Metronidazole co-treated with Amphotericin B] affects bile acid metabolic process], in Plasma (PMID 36464106)
- [Vancomycin co-treated with Neomycin co-treated with Ampicillin co-treated with Metronidazole co-treated with Amphotericin B] affects bile acid metabolic process, in Plasma (PMID 36464106)
- [Vancomycin co-treated with Neomycin co-treated with Cilastatin, Imipenem Drug Combination] inhibits the reaction [Doxorubicin results in increased biological process involved in symbiotic interaction], in Intestines (PMID 32068018)
- [Vancomycin co-treated with Neomycin co-treated with Cilastatin, Imipenem Drug Combination] inhibits the reaction [[Doxorubicin results in increased biological process involved in symbiotic interaction] which results in increased abundance of Lipopolysaccharides], in Feces (PMID 32068018)
- [Vancomycin co-treated with Neomycin co-treated with Cilastatin, Imipenem Drug Combination] inhibits the reaction [[Doxorubicin results in increased biological process involved in symbiotic interaction] which results in increased abundance of Lipopolysaccharides], in Serum (PMID 32068018)
- [Vancomycin co-treated with Neomycin co-treated with Cilastatin, Imipenem Drug Combination] inhibits the reaction [Nanotubes, Carbon promotes the reaction [Doxorubicin results in increased biological process involved in symbiotic interaction]], in Intestines (PMID 32068018)
- [Vancomycin co-treated with Neomycin co-treated with Cilastatin, Imipenem Drug Combination] inhibits the reaction [Nanotubes, Carbon promotes the reaction [[Doxorubicin results in increased biological process involved in symbiotic interaction] which results in increased abundance of Lipopolysaccharides]], in Feces (PMID 32068018)
- [Vancomycin co-treated with Neomycin co-treated with Cilastatin, Imipenem Drug Combination] inhibits the reaction [Nanotubes, Carbon promotes the reaction [[Doxorubicin results in increased biological process involved in symbiotic interaction] which results in increased abundance of Lipopolysaccharides]], in Serum (PMID 32068018)
- [Ampicillin co-treated with Vancomycin co-treated with Metronidazole co-treated with Neomycin co-treated with Amphotericin B] affects cadmium ion homeostasis, in Liver (PMID 32033263)
- [Neomycin co-treated with Ampicillin co-treated with Vancomycin co-treated with Metronidazole] inhibits the reaction [Cadmium results in increased cell population proliferation], in Bile Ducts (PMID 35934034)
- [Sodium Selenite results in increased abundance of Selenium] inhibits the reaction [[[Vancomycin co-treated with Neomycin co-treated with Ampicillin co-treated with Metronidazole co-treated with Amphotericin B] affects cholesterol metabolic process] which results in increased abundance of Cholesterol], in Hepatocytes (PMID 36464106)
- [Vancomycin co-treated with Neomycin co-treated with Ampicillin co-treated with Metronidazole co-treated with Amphotericin B] affects cholesterol metabolic process, in Hepatocytes (PMID 36464106)
- [[Vancomycin co-treated with Neomycin co-treated with Ampicillin co-treated with Metronidazole co-treated with Amphotericin B] affects cholesterol metabolic process] which results in increased abundance of Cholesterol, in Hepatocytes (PMID 36464106)
- Cilastatin inhibits the reaction [Vancomycin results in decreased creatinine metabolic process], in Serum (PMID 28549670)
- Cilastatin inhibits the reaction [[Vancomycin results in decreased creatinine metabolic process] which results in increased abundance of Creatinine], in Serum (PMID 28549670)
- Vancomycin results in decreased creatinine metabolic process, in Serum (PMID 28549670)
- [Vancomycin results in decreased creatinine metabolic process] which results in increased abundance of Creatinine, in Serum (PMID 28549670)
- [Neomycin co-treated with Metronidazole co-treated with Ampicillin co-treated with Vancomycin] inhibits the reaction [[Methamphetamine results in decreased intestinal epithelial structure maintenance] which results in decreased establishment of endothelial intestinal barrier], in Colon, Intestinal Mucosa (PMID 35390362)
- [Neomycin co-treated with Metronidazole co-treated with Ampicillin co-treated with Vancomycin] inhibits the reaction [[[Methamphetamine results in decreased intestinal epithelial structure maintenance] which results in decreased establishment of endothelial intestinal barrier] which results in increased secretion of Lipopolysaccharides], in Colon, Intestinal Mucosa (PMID 35390362)
- [Neomycin co-treated with Metronidazole co-treated with Ampicillin co-treated with Vancomycin] inhibits the reaction [Methamphetamine results in decreased homeostasis of number of cells], in Colon, Goblet Cells (PMID 35390362)
- [Neomycin co-treated with Metronidazole co-treated with Ampicillin co-treated with Vancomycin] promotes the reaction [TLR4 gene mutant form inhibits the reaction [Methamphetamine results in decreased homeostasis of number of cells]], in Colon, Goblet Cells (PMID 35390362)
- [Neomycin co-treated with Metronidazole co-treated with Ampicillin co-treated with Vancomycin] inhibits the reaction [Methamphetamine results in increased host-mediated regulation of intestinal microbiota composition], in Feces (PMID 35390362)
- [Neomycin co-treated with Metronidazole co-treated with Ampicillin co-treated with Vancomycin] results in increased host-mediated regulation of intestinal microbiota composition, in Feces (PMID 35390362)
- [Ampicillin co-treated with Vancomycin co-treated with Metronidazole co-treated with Neomycin co-treated with Amphotericin B] inhibits the reaction [[Cadmium results in decreased intestinal epithelial structure maintenance] which results in increased transport of fluorescein isothiocyanate dextran], in Intestines (PMID 32033263)
- [Neomycin co-treated with Metronidazole co-treated with Ampicillin co-treated with Vancomycin] inhibits the reaction [Methamphetamine results in decreased intestinal epithelial structure maintenance], in Colon, Intestinal Mucosa (PMID 35390362)
- [Vancomycin co-treated with Neomycin co-treated with Metronidazole] inhibits the reaction [elemicin results in increased L-aspartate:2-oxoglutarate aminotransferase activity], in Serum (PMID 34979169)
- [Vancomycin co-treated with Neomycin co-treated with Cilastatin, Imipenem Drug Combination] inhibits the reaction [Doxorubicin results in increased macrophage activation involved in immune response], in Macrophages (PMID 32068018)
- [Vancomycin co-treated with Neomycin co-treated with Cilastatin, Imipenem Drug Combination] inhibits the reaction [Nanotubes, Carbon promotes the reaction [Doxorubicin results in increased macrophage activation involved in immune response]], in Macrophages (PMID 32068018)
- Vancomycin results in increased membrane lipid catabolic process, in Kidney (PMID 19442074)
- [Vancomycin co-treated with Neomycin co-treated with Ampicillin co-treated with Metronidazole] results in decreased negative regulation of meiotic cell cycle, in Epididymis (PMID 39121937)
- [Neomycin co-treated with Metronidazole co-treated with Ampicillin co-treated with Vancomycin] inhibits the reaction [Methamphetamine results in increased negative regulation of mucus secretion], in Colon, Intestinal Mucosa (PMID 35390362)
- Cilastatin inhibits the reaction [Vancomycin results in increased positive regulation of apoptotic process], in Kidney (PMID 28549670)
- [Vancomycin co-treated with Neomycin co-treated with Cilastatin, Imipenem Drug Combination] inhibits the reaction [Doxorubicin results in increased positive regulation of apoptotic process], in Myocytes, Cardiac (PMID 32068018)
- [Vancomycin co-treated with Neomycin co-treated with Cilastatin, Imipenem Drug Combination] inhibits the reaction [Nanotubes, Carbon promotes the reaction [Doxorubicin results in increased positive regulation of apoptotic process]], in Myocytes, Cardiac (PMID 32068018)
- Vancomycin results in increased positive regulation of apoptotic process, in Kidney (PMID 28549670)
- Cilastatin promotes the reaction [Vancomycin results in increased positive regulation of protein localization to plasma membrane], in Kidney Tubules, Proximal (PMID 28549670)
- Cilastatin promotes the reaction [[Vancomycin results in increased positive regulation of protein localization to plasma membrane] which affects the localization of ABCB1 protein], in Kidney Tubules, Proximal (PMID 28549670)
- Vancomycin results in increased positive regulation of protein localization to plasma membrane, in Kidney Tubules, Proximal (PMID 28549670)
- [Vancomycin results in increased positive regulation of protein localization to plasma membrane] which affects the localization of ABCB1 protein, in Kidney Tubules, Proximal (PMID 28549670)
- [Ampicillin co-treated with Vancomycin co-treated with Neomycin co-treated with Metronidazole] inhibits the reaction [[Dextran Sulfate results in increased prostaglandin biosynthetic process] which results in increased abundance of Dinoprostone], in Colon (PMID 31442584)
- [Ampicillin co-treated with Vancomycin co-treated with Neomycin co-treated with Metronidazole] results in decreased prostaglandin biosynthetic process, in Colon (PMID 31442584)
- [[Ampicillin co-treated with Vancomycin co-treated with Neomycin co-treated with Metronidazole] results in decreased prostaglandin biosynthetic process] which results in decreased abundance of Dinoprostone, in Colon (PMID 31442584)
- [Vancomycin co-treated with Metronidazole co-treated with Ampicillin co-treated with Neomycin] inhibits the reaction [bisphenol A results in increased regulation of triglyceride metabolic process], in Liver (PMID 37211107)
- Vancomycin results in increased response to oxidative stress, in Kidney (PMID 19442074)
- Vancomycin results in increased response to oxidative stress, in Liver (PMID 19442074)
- [Vancomycin co-treated with Neomycin co-treated with Ampicillin co-treated with Metronidazole] results in decreased spermatogenesis, in Epididymis (PMID 39121937)
- [Vancomycin co-treated with Neomycin co-treated with Metronidazole] inhibits the reaction [[elemicin affects triglyceride metabolic process] which results in increased abundance of Triglycerides], in Serum (PMID 34979169)
- Cilastatin inhibits the reaction [Vancomycin results in decreased urate metabolic process], in Blood (PMID 28549670)
- Cilastatin inhibits the reaction [[Vancomycin results in decreased urate metabolic process] which results in increased abundance of Urea], in Blood (PMID 28549670)
- Vancomycin results in decreased urate metabolic process, in Blood (PMID 28549670)
- [Vancomycin results in decreased urate metabolic process] which results in increased abundance of Urea, in Blood (PMID 28549670)
